A lipid-related gene of Caenorhabditis elegans (LIPID MAPS Proteome Database).

GO function: hydrolase activity (IEA); isopentenyl-diphosphate delta-isomerase activity (IEA)
GO process: isoprenoid biosynthetic process (IEA)
Domains: Isopentenyl-diphosphate delta-isomerase, type 1; NUDIX hydrolase domain; NUDIX hydrolase domain-like

The entry described above is idi-1, Protein IDI-1 (Caenorhabditis elegans).